5-phospho-D-xylono-1,4-lactonase
EC 3.1.1.104
Class: Hydrolases > Acting on ester bonds > Carboxylic-ester hydrolases
Systematic name: 5-phospho-D-xylono-1,4-lactone hydrolase

Reaction
* (1) D-xylono-1,4-lactone 5-phosphate + H2O = 5-phospho-D-xylonate
* (2) L-arabino-1,4-lactone 5-phosphate + H2O = 5-phospho-L-arabinate

Reactions in KEGG
* D-Xylono-1,4-lactone 5-phosphate + H2O <=> 5-Phospho-D-xylonate (R12248)
* L-Arabino-1,4-lactone 5-phosphate + H2O <=> 5-Phospho-L-arabinate (R12249)

Substrates
* D-xylono-1,4-lactone 5-phosphate; H2O; L-arabino-1,4-lactone 5-phosphate

Products
* 5-phospho-D-xylonate; 5-phospho-L-arabinate

Comment
* The enzyme, characterized from Mycoplasma spp., contains a binuclear metal center with two zinc cations. The enzyme is specific for the phosphorylated forms, and is unable to hydrolyse non-phosphorylated 1,4-lactones.

Orthologs
* 5-phospho-D-xylono-1,4-lactonase (K23149)

History
* EC 3.1.1.104 created 2018

References
* Korczynska M et al. Functional annotation and structural characterization of a novel lactonase hydrolyzing D-xylono-1,4-lactone-5-phosphate and L-arabino-1,4-lactone-5-phosphate. Biochemistry 53:4727-38 (2014) PMID:24955762
